Calcitriol (part 9 of 9)
Homo sapiens, Comparative Toxicogenomics Database, MeSH D002117

- 2-(2-amino-3-methoxyphenyl)-4H-1-benzopyran-4-one inhibits the reaction [Calcitriol promotes the reaction [Capsaicin results in increased cell differentiation]], in HL-60 Cells (PMID 11408028)
- 2-(2-amino-3-methoxyphenyl)-4H-1-benzopyran-4-one inhibits the reaction [Calcitriol results in increased cell differentiation], in HL-60 Cells (PMID 11299787)
- 2-(2-amino-3-methoxyphenyl)-4H-1-benzopyran-4-one inhibits the reaction [Capsaicin promotes the reaction [Calcitriol results in increased cell differentiation]], in HL-60 Cells (PMID 11408028)
- bisindolylmaleimide I inhibits the reaction [Calcitriol promotes the reaction [Capsaicin results in increased cell differentiation]], in HL-60 Cells (PMID 11408028)
- bisindolylmaleimide I inhibits the reaction [Capsaicin promotes the reaction [Calcitriol results in increased cell differentiation]], in HL-60 Cells (PMID 11408028)
- Calcitriol analog results in increased cell differentiation, in HL-60 Cells (PMID 2823715)
- [Calcitriol binds to VDR protein] which results in increased cell differentiation, in HL-60 Cells (PMID 8243807)
- [Calcitriol co-treated with salvin] results in decreased cell differentiation, in HL-60 Cells (PMID 11504768)
- [Calcitriol co-treated with Tetradecanoylphorbol Acetate] results in increased cell differentiation, in Bone and Bones, Myeloid Cells, Cell Line, Tumor (PMID 10025902)
- Calcitriol inhibits the reaction [Lipopolysaccharides results in increased cell differentiation], in Dendritic Cells (PMID 10679076)
- Calcitriol promotes the reaction [bryostatin 1 results in increased cell differentiation], in Bone and Bones, Myeloid Cells, Cell Line, Tumor (PMID 10025902)
- Calcitriol promotes the reaction [Capsaicin results in increased cell differentiation], in HL-60 Cells (PMID 11408028)
- Calcitriol promotes the reaction [Curcumin results in increased cell differentiation], in HL-60 Cells, Monocytes (PMID 9112257)
- Calcitriol results in increased cell differentiation, in HL-60 Cells, Monocytes (PMID 12441127)
- Calcitriol results in increased cell differentiation, in HL-60 Cells (PMID 10465025, 11299787, 11408028)
- Calcitriol results in increased cell differentiation, in Keratinocytes (PMID 2094749)
- Calcitriol results in increased cell differentiation, in Bone and Bones, Cell Line, Tumor (PMID 9444968)
- Calcitriol results in increased cell differentiation, in Bone and Bones, Cells, Cultured (PMID 9444968)
- Calcitriol results in increased cell differentiation, in Myeloid Progenitor Cells, Cell Line, Tumor (PMID 11299787)
- Calcitriol results in increased cell differentiation, in Keratinocytes, Cells, Cultured (PMID 8950452)
- Calcitriol results in increased cell differentiation, in Breast, Cell Line, Tumor (PMID 11519864)
- [Calcitriol results in increased cell differentiation] which affects the abundance of Ceramides, in HL-60 Cells (PMID 2808413)
- [Calcitriol results in increased cell differentiation] which affects the abundance of Phosphorylcholine, in HL-60 Cells (PMID 2808413)
- [Calcitriol results in increased cell differentiation] which affects the abundance of Sphingomyelins, in HL-60 Cells (PMID 2808413)
- Capsaicin promotes the reaction [Calcitriol results in increased cell differentiation], in HL-60 Cells (PMID 11408028)
- chelerythrine inhibits the reaction [Calcitriol promotes the reaction [Capsaicin results in increased cell differentiation]], in HL-60 Cells (PMID 11408028)
- chelerythrine inhibits the reaction [Capsaicin promotes the reaction [Calcitriol results in increased cell differentiation]], in HL-60 Cells (PMID 11408028)
- CSF1R promotes the reaction [Calcitriol results in increased cell differentiation], in HL-60 Cells (PMID 9158000)
- Dehydroepiandrosterone promotes the reaction [Calcitriol results in increased cell differentiation], in Bone and Bones, Cell Line, Tumor (PMID 9444968)
- Dehydroepiandrosterone promotes the reaction [Calcitriol results in increased cell differentiation], in Bone and Bones, Cells, Cultured (PMID 9444968)
- Dehydroepiandrosterone Sulfate promotes the reaction [Calcitriol results in increased cell differentiation], in Bone and Bones, Cell Line, Tumor (PMID 9444968)
- Dehydroepiandrosterone Sulfate promotes the reaction [Calcitriol results in increased cell differentiation], in Bone and Bones, Cells, Cultured (PMID 9444968)
- Pentobarbital promotes the reaction [Calcitriol results in increased cell differentiation], in HL-60 Cells (PMID 1648909)
- salvin promotes the reaction [Calcitriol results in increased cell differentiation], in HL-60 Cells (PMID 11504768)
- [Alitretinoin co-treated with Tretinoin co-treated with Calcitriol] results in increased cell population proliferation, in Keratinocytes, Cells, Cultured (PMID 8950452)
- BCL2 protein inhibits the reaction [Calcitriol results in decreased cell population proliferation], in Prostate, Cell Line, Tumor (PMID 10614618)
- Calcitriol affects cell population proliferation, in Bone and Bones, Cell Line, Tumor (PMID 9570387)
- Calcitriol analog results in decreased cell population proliferation, in HL-60 Cells (PMID 2823715)
- Calcitriol analog results in decreased cell population proliferation, in Breast, Cell Line, Tumor (PMID 7900166)
- Calcitriol analog results in decreased cell population proliferation, in Prostate, Cell Line, Tumor (PMID 19667147)
- [Calcitriol co-treated with IGFBP5 protein] results in decreased cell population proliferation, in Bone and Bones, Cell Line, Tumor (PMID 17595320)
- [Calcitriol co-treated with VDR protein] results in decreased cell population proliferation, in Neurons, Cell Line, Tumor (PMID 26210580)
- Calcitriol promotes the reaction [Curcumin results in decreased cell population proliferation], in HL-60 Cells (PMID 9112257)
- Calcitriol results in decreased cell population proliferation, in Osteoblasts, Cell Line, Tumor (PMID 10449625)
- Calcitriol results in decreased cell population proliferation, in Pancreas, Cell Line, Tumor (PMID 20699664)
- Calcitriol results in decreased cell population proliferation, in Prostate, Cell Line, Tumor (PMID 10614618, 17436590, 7530193)
- Calcitriol results in decreased cell population proliferation, in T-Lymphocytes (PMID 2783896, 3093070)
- Calcitriol results in decreased cell population proliferation, in Bone and Bones, Cell Line, Tumor (PMID 15809080, 17595320)
- Calcitriol results in decreased cell population proliferation, in Myeloid Progenitor Cells, Cell Line, Tumor (PMID 11299787)
- Calcitriol results in decreased cell population proliferation, in Breast, Cell Line, Tumor (PMID 10825140, 1472092, 3017543)
- Calcitriol results in decreased cell population proliferation, in HL-60 Cells (PMID 11158396, 2823715, 3017543)
- Calcitriol results in decreased cell population proliferation, in Blood, Leukocytes, Mononuclear (PMID 3013918)
- Calcitriol results in decreased cell population proliferation, in T-Lymphocytes, Cell Line, Tumor (PMID 3017543)
- Calcitriol results in decreased cell population proliferation, in Lymphocytes (PMID 3026959)
- Calcitriol results in decreased cell population proliferation, in B-Lymphocytes (PMID 3519769)
- Calcitriol results in decreased cell population proliferation, in Bone and Bones, Cells, Cultured (PMID 3873510)
- Calcitriol results in decreased cell population proliferation, in Hair Follicle, Cells (PMID 7508215)
- Calcitriol results in decreased cell population proliferation, in Lung, Fibroblasts, Cell Line (PMID 8910257)
- Calcitriol results in decreased cell population proliferation, in Keratinocytes, Cells, Cultured (PMID 8950452)
- Calcitriol results in decreased cell population proliferation, in Liver, Cell Line, Tumor (PMID 10791215)
- Calcitriol results in decreased cell population proliferation, in Parathyroid Glands (PMID 11004217, 14633156)
- Calcitriol results in decreased cell population proliferation (PMID 9528999)
- Calcitriol results in decreased cell population proliferation, in Lumbar Vertebrae, Cells, Cultured (PMID 18379402)
- Calcitriol results in decreased cell population proliferation, in Larynx, Cell Line, Tumor (PMID 19624893)
- Calcitriol results in decreased cell population proliferation, in Prostate, Cells, Cultured (PMID 7530193)
- Calcitriol results in decreased cell population proliferation, in Colon, Cells (PMID 9176036)
- Calcitriol results in decreased cell population proliferation, in Duodenum, Epithelial Cells (PMID 9176036)
- Calcitriol results in decreased cell population proliferation, in MCF-7 Cells (PMID 35914560)
- Calcitriol results in increased cell population proliferation, in Bone and Bones, Cells, Cultured (PMID 3873510)
- Calcitriol results in increased cell population proliferation, in Thyroid Gland, Cell Line, Tumor (PMID 12056638)
- Calcitriol results in increased cell population proliferation, in Adipocytes (PMID 19918113)
- Curcumin promotes the reaction [Calcitriol results in decreased cell population proliferation], in HL-60 Cells (PMID 9112257)
- N-(2-(methylamino)ethyl)-5-isoquinolinesulfonamide inhibits the reaction [Calcitriol results in decreased cell population proliferation], in Osteoblasts, Cell Line, Tumor (PMID 10449625)
- Quinacrine promotes the reaction [Calcitriol results in decreased cell population proliferation], in Osteoblasts, Cell Line, Tumor (PMID 10449625)
- salinomycin promotes the reaction [Calcitriol results in decreased cell population proliferation], in MCF-7 Cells (PMID 35914560)
- Arsenic Trioxide promotes the reaction [Calcitriol results in decreased cellular metabolic process], in K562 Cells (PMID 34025784)
- [[Calcitriol co-treated with Curcumin] results in increased susceptibility to Paclitaxel] promotes the reaction [Paclitaxel results in decreased cellular metabolic process], in MCF-7 Cells (PMID 31628941)
- Calcitriol promotes the reaction [salinomycin results in decreased cellular metabolic process], in MCF-7 Cells (PMID 35914560)
- Calcitriol results in decreased cellular metabolic process, in MCF-7 Cells (PMID 31628941)
- Calcitriol results in decreased cellular metabolic process, in K562 Cells (PMID 34025784)
- [Calcitriol results in increased susceptibility to Paclitaxel] promotes the reaction [Paclitaxel results in decreased cellular metabolic process], in MCF-7 Cells (PMID 31628941)
- Calcitriol results in decreased cellular response to sodium arsenite, in HaCaT Cells (PMID 36504884)
- [Calcitriol results in decreased cellular response to sodium arsenite] which results in decreased abundance of Arsenic, in HaCaT Cells, Intracellular Space (PMID 36504884)
- [BM 15766 results in increased cellular response to UV-B] which results in increased chemical synthesis of Calcitriol, in Foreskin, Epidermis, Keratinocytes, Cells, Cultured (PMID 16365879)
- Calcitriol results in decreased cellular response to xenobiotic stimulus, in Prostate, Cell Line, Tumor (PMID 20206692)
- [Calcitriol results in decreased cellular response to xenobiotic stimulus] inhibits the reaction [Calcitriol results in decreased positive regulation of cell population proliferation], in Prostate, Cell Line, Tumor (PMID 20206692)
- [Calcitriol results in decreased cellular response to xenobiotic stimulus] inhibits the reaction [Calcitriol results in increased activity of VDR protein], in Prostate, Cell Line, Tumor (PMID 20206692)
- [Calcitriol results in decreased cellular response to xenobiotic stimulus] inhibits the reaction [Calcitriol results in increased expression of CYP24A1 mRNA], in Prostate, Cell Line, Tumor (PMID 20206692)
- [Calcitriol results in decreased cellular response to xenobiotic stimulus] inhibits the reaction [Calcitriol results in increased expression of KLK6 mRNA], in Prostate, Cell Line, Tumor (PMID 20206692)
- [Calcitriol results in decreased cellular response to xenobiotic stimulus] inhibits the reaction [Calcitriol results in increased negative regulation of G1 to G0 transition], in Prostate, Cell Line, Tumor (PMID 20206692)
- [Calcitriol results in decreased cellular response to xenobiotic stimulus] inhibits the reaction [seocalcitol results in decreased positive regulation of cell population proliferation], in Prostate, Cell Line, Tumor (PMID 20206692)
- [Calcitriol results in decreased cellular response to xenobiotic stimulus] inhibits the reaction [Tetradecanoylphorbol Acetate affects the localization of and results in increased activity of RELA protein], in Prostate, Cell Line, Tumor (PMID 20206692)
- [Calcitriol results in decreased cellular response to xenobiotic stimulus] inhibits the reaction [Tetradecanoylphorbol Acetate results in increased positive regulation of NIK/NF-kappaB signaling], in Prostate, Cell Line, Tumor (PMID 20206692)
- [Calcitriol results in decreased cellular response to xenobiotic stimulus] which results in decreased activity of RELA protein, in Prostate, Cell Line, Tumor (PMID 20206692)
- [Calcitriol results in decreased cellular response to xenobiotic stimulus] which results in decreased positive regulation of NIK/NF-kappaB signaling, in Prostate, Cell Line, Tumor (PMID 20206692)
- [Calcitriol results in decreased cellular response to xenobiotic stimulus] which results in decreased susceptibility to Calcitriol, in Prostate, Cell Line, Tumor (PMID 20206692)
- [Calcitriol results in decreased cellular response to xenobiotic stimulus] which results in decreased susceptibility to seocalcitol, in Prostate, Cell Line, Tumor (PMID 20206692)
- [Calcitriol results in decreased cellular response to xenobiotic stimulus] which results in decreased susceptibility to Tetradecanoylphorbol Acetate, in Prostate, Cell Line, Tumor (PMID 20206692)
- [Calcitriol results in decreased cellular response to xenobiotic stimulus] which results in increased expression of CYP24A1 mRNA, in Prostate, Cell Line, Tumor (PMID 20206692)
- [Calcitriol results in decreased cellular response to xenobiotic stimulus] which results in increased expression of MED1 mRNA, in Prostate, Cell Line, Tumor (PMID 20206692)
- [Calcitriol results in decreased cellular response to xenobiotic stimulus] which results in increased expression of NCOA1 mRNA, in Prostate, Cell Line, Tumor (PMID 20206692)
- [Calcitriol results in decreased cellular response to xenobiotic stimulus] which results in increased expression of NCOR1 mRNA, in Prostate, Cell Line, Tumor (PMID 20206692)
- [Calcitriol results in decreased cellular response to xenobiotic stimulus] which results in increased expression of NCOR2 mRNA, in Prostate, Cell Line, Tumor (PMID 20206692)
- [Calcitriol results in decreased cellular response to xenobiotic stimulus] which results in increased expression of NFKBIA mRNA, in Prostate, Cell Line, Tumor (PMID 20206692)
- [Calcitriol results in decreased cellular response to xenobiotic stimulus] which results in increased expression of NFKBIA protein, in Prostate, Cell Line, Tumor (PMID 20206692)
- [Calcitriol results in decreased cellular response to xenobiotic stimulus] which results in increased expression of NFKBIB mRNA, in Prostate, Cell Line, Tumor (PMID 20206692)
- [Calcitriol results in decreased cellular response to xenobiotic stimulus] which results in increased expression of RXRB mRNA, in Prostate, Cell Line, Tumor (PMID 20206692)
- [Calcitriol results in decreased cellular response to xenobiotic stimulus] which results in increased expression of RXRG mRNA, in Prostate, Cell Line, Tumor (PMID 20206692)
- Tetradecanoylphorbol Acetate inhibits the reaction [Calcitriol results in decreased cellular response to xenobiotic stimulus], in Prostate, Cell Line, Tumor (PMID 20206692)
- Tetradecanoylphorbol Acetate inhibits the reaction [[Calcitriol results in decreased cellular response to xenobiotic stimulus] inhibits the reaction [Calcitriol results in decreased positive regulation of cell population proliferation]], in Prostate, Cell Line, Tumor (PMID 20206692)
- Tetradecanoylphorbol Acetate inhibits the reaction [[Calcitriol results in decreased cellular response to xenobiotic stimulus] which results in decreased susceptibility to Calcitriol], in Prostate, Cell Line, Tumor (PMID 20206692)
- Calcitriol inhibits the reaction [[bisphenol A results in increased detection of oxidative stress] which results in increased abundance of Reactive Oxygen Species], in Ovary, Granulosa Cells, Cell Line, Tumor, Intracellular Space (PMID 38421590)
- [Calcitriol co-treated with VDR protein] results in increased dopamine biosynthetic process, in Neurons, Cell Line, Tumor (PMID 26210580)
- Calcitriol inhibits the reaction [sodium arsenite results in increased extracellular matrix constituent secretion], in Hepatic Stellate Cells, Cell Line, Transformed, Extracellular Matrix (PMID 37968493)
- Calcitriol inhibits the reaction [[sodium arsenite results in increased extracellular matrix constituent secretion] which results in increased secretion of Hyaluronic Acid], in Hepatic Stellate Cells, Cell Line, Transformed, Extracellular Matrix (PMID 37968493)
- VDR protein affects the reaction [Calcitriol inhibits the reaction [[sodium arsenite results in increased extracellular matrix constituent secretion] which results in increased secretion of Hyaluronic Acid]], in Hepatic Stellate Cells, Cell Line, Transformed, Extracellular Matrix (PMID 37968493)
- [Calcitriol affects mitotic cell cycle process] which results in increased G0 to G1 transition, in K562 Cells (PMID 34025784)
- [[Calcitriol co-treated with Arsenic Trioxide] affects mitotic cell cycle process] which results in increased G0 to G1 transition, in K562 Cells (PMID 34025784)
- [Calcitriol affects mitotic cell cycle process] which results in decreased G2/M transition of mitotic cell cycle, in MCF-7 Cells (PMID 35914560)
- salinomycin promotes the reaction [[Calcitriol affects mitotic cell cycle process] which results in decreased G2/M transition of mitotic cell cycle], in MCF-7 Cells (PMID 35914560)
- Calcitriol inhibits the reaction [[sodium arsenite results in increased abundance of Arsenic] which results in increased homotypic cell-cell adhesion], in HaCaT Cells (PMID 36504884)
- Calcitriol results in decreased lymphocyte activation, in Dendritic Cells (PMID 10679076)
- [Calcitriol co-treated with Tetradecanoylphorbol Acetate] results in increased macrophage differentiation, in Monocytes, Cell Line (PMID 26091108)
- Calcitriol affects mitotic cell cycle process, in MCF-7 Cells (PMID 35914560)
- Calcitriol affects mitotic cell cycle process, in K562 Cells (PMID 34025784)
- [Calcitriol affects mitotic cell cycle process] which results in decreased mitotic S phase, in K562 Cells (PMID 34025784)
- [Calcitriol affects mitotic cell cycle process] which results in increased mitotic G1 phase, in MCF-7 Cells (PMID 35914560)
- [Calcitriol co-treated with Arsenic Trioxide] affects mitotic cell cycle process, in K562 Cells (PMID 34025784)
- [[Calcitriol co-treated with Arsenic Trioxide] affects mitotic cell cycle process] which results in decreased mitotic S phase, in K562 Cells (PMID 34025784)
- Calcitriol promotes the reaction [[salinomycin affects mitotic cell cycle process] which results in decreased mitotic S phase], in MCF-7 Cells (PMID 35914560)
- Calcitriol promotes the reaction [[salinomycin affects mitotic cell cycle process] which results in increased mitotic G1 phase], in MCF-7 Cells (PMID 35914560)
- salinomycin promotes the reaction [[Calcitriol affects mitotic cell cycle process] which results in increased mitotic G1 phase], in MCF-7 Cells (PMID 35914560)
- [Benzo(a)pyrene co-treated with Calcitriol] results in increased negative regulation of cell population proliferation, in U937 Cells (PMID 29524502)
- [Benzo(a)pyrene co-treated with Calcitriol] results in increased negative regulation of cell population proliferation, in THP-1 Cells (PMID 29524502)
- Calcitriol results in increased negative regulation of G1 to G0 transition, in Prostate, Cell Line, Tumor (PMID 20206692)
- Ketoconazole promotes the reaction [Calcitriol results in increased negative regulation of G1 to G0 transition], in Prostate, Cell Line, Tumor (PMID 20206692)
- Tetradecanoylphorbol Acetate inhibits the reaction [Calcitriol results in increased negative regulation of G1 to G0 transition], in Prostate, Cell Line, Tumor (PMID 20206692)
- Calcitriol promotes the reaction [Tetradecanoylphorbol Acetate results in increased negative regulation of G2/M transition of mitotic cell cycle], in Prostate, Cell Line, Tumor (PMID 20206692)
- Calcitriol results in increased negative regulation of mitotic cell cycle, in Mesenchymal Stem Cells, Cells, Cultured (PMID 21542014)
- Acetylcysteine inhibits the reaction [[Benzo(a)pyrene co-treated with Calcitriol] results in increased positive regulation of apoptotic process], in THP-1 Cells (PMID 29524502)
- [Benzo(a)pyrene co-treated with Calcitriol] results in increased positive regulation of apoptotic process, in U937 Cells (PMID 29524502)
- [Benzo(a)pyrene co-treated with Calcitriol] results in increased positive regulation of apoptotic process, in THP-1 Cells (PMID 29524502)
- Calcitriol promotes the reaction [Benzo(a)pyrene results in increased positive regulation of apoptotic process], in U937 Cells (PMID 29524502)
- Calcitriol promotes the reaction [Benzo(a)pyrene results in increased positive regulation of apoptotic process], in THP-1 Cells (PMID 29524502)
- SERPINE1 protein promotes the reaction [[Benzo(a)pyrene co-treated with Calcitriol] results in increased positive regulation of apoptotic process], in THP-1 Cells (PMID 29524502)
- Calcitriol results in increased positive regulation of bone mineralization, in Fetus, Osteoblasts, Cells, Cultured (PMID 12016462)
- Calcitriol results in increased positive regulation of bone mineralization, in Bone and Bones, Cell Line, Tumor (PMID 33033332)
- Ketoconazole promotes the reaction [Calcitriol results in increased positive regulation of bone mineralization], in Fetus, Osteoblasts, Cells, Cultured (PMID 12016462)
- perfluorooctanoic acid inhibits the reaction [Calcitriol results in increased positive regulation of bone mineralization], in Bone and Bones, Cell Line, Tumor (PMID 33033332)
- Calcitriol promotes the reaction [Tetradecanoylphorbol Acetate results in decreased positive regulation of cell population proliferation], in Prostate, Cell Line, Tumor (PMID 20206692)
- Calcitriol results in decreased positive regulation of cell population proliferation, in Mesenchymal Stem Cells, Cells, Cultured (PMID 21542014)
- Calcitriol results in decreased positive regulation of cell population proliferation, in Prostate, Cell Line, Tumor (PMID 20206692)
- Ketoconazole promotes the reaction [Calcitriol results in decreased positive regulation of cell population proliferation], in Prostate, Cell Line, Tumor (PMID 20206692)
- Tetradecanoylphorbol Acetate promotes the reaction [Calcitriol results in decreased positive regulation of cell population proliferation], in Prostate, Cell Line, Tumor (PMID 20206692)
- trichostatin A promotes the reaction [Calcitriol results in decreased positive regulation of cell population proliferation], in Prostate, Cell Line, Tumor (PMID 20206692)
- Benzo(a)pyrene promotes the reaction [Calcitriol results in increased positive regulation of monocyte differentiation], in U937 Cells (PMID 29524502)
- Benzo(a)pyrene promotes the reaction [Calcitriol results in increased positive regulation of monocyte differentiation], in THP-1 Cells (PMID 29524502)
- Calcitriol results in increased positive regulation of monocyte differentiation, in U937 Cells (PMID 29524502)
- Calcitriol results in increased positive regulation of monocyte differentiation, in THP-1 Cells (PMID 29524502)
- Calcitriol results in increased positive regulation of myeloid leukocyte differentiation, in Myeloid Progenitor Cells, Cell Line, Tumor (PMID 22751936)
- Calcitriol inhibits the reaction [[[Lipopolysaccharides co-treated with Adenosine Triphosphate] results in increased positive regulation of NLRP3 inflammasome complex assembly] which results in increased expression of IL17A protein], in CD4-Positive T-Lymphocytes (PMID 25458313)
- Calcitriol inhibits the reaction [[[Lipopolysaccharides co-treated with Adenosine Triphosphate] results in increased positive regulation of NLRP3 inflammasome complex assembly] which results in increased T-helper 17 cell lineage commitment], in CD4-Positive T-Lymphocytes (PMID 25458313)
- Calcitriol promotes the reaction [[[Lipopolysaccharides co-treated with Adenosine Triphosphate] results in increased positive regulation of NLRP3 inflammasome complex assembly] which results in decreased expression of IL10 protein], in CD4-Positive T-Lymphocytes (PMID 25458313)
- Calcitriol results in increased positive regulation of osteoblast differentiation, in Mesenchymal Stem Cells, Cells, Cultured (PMID 21542014)
- [Benzo(a)pyrene co-treated with Calcitriol] results in increased positive regulation of superoxide anion generation, in U937 Cells (PMID 29524502)
- [Benzo(a)pyrene co-treated with Calcitriol] results in increased positive regulation of superoxide anion generation, in THP-1 Cells (PMID 29524502)
- [Calcitriol co-treated with salinomycin] affects reactive oxygen species metabolic process, in MCF-7 Cells, Intracellular Space (PMID 35914560)
- [[Calcitriol co-treated with salinomycin] affects reactive oxygen species metabolic process] which affects the abundance of Reactive Oxygen Species, in MCF-7 Cells, Intracellular Space (PMID 35914560)
- Calcitriol inhibits the reaction [[sodium arsenite results in increased reactive oxygen species metabolic process] which results in increased abundance of Reactive Oxygen Species], in Hepatic Stellate Cells, Cell Line, Transformed, Intracellular Space (PMID 37968493)
- Calcitriol results in decreased regulation of blood pressure, in Cardiovascular System (PMID 10052739)
- [Calcitriol co-treated with salinomycin] affects regulation of mitochondrial membrane potential, in MCF-7 Cells, Mitochondria (PMID 35914560)
- Calcitriol inhibits the reaction [bisphenol A affects regulation of mitochondrial membrane potential], in Ovary, Granulosa Cells, Cell Line, Tumor, Mitochondria (PMID 38421590)
- Calcitriol analog results in increased response to oxidative stress, in HL-60 Cells (PMID 7900166)
- Calcitriol results in decreased response to oxidative stress (PMID 21350317, 21426509)
- Calcitriol results in increased response to oxidative stress, in HL-60 Cells (PMID 7900166)
- Calcitriol results in increased response to oxidative stress, in Adipocytes (PMID 19918113)
- Cortisone promotes the reaction [Calcitriol results in increased response to oxidative stress], in Adipocytes (PMID 19918113)
- [Imatinib Mesylate results in decreased vitamin D3 metabolic process] which results in decreased chemical synthesis of Calcitriol, in Skin, Keratinocytes, Cell Line (PMID 25501030)
- [Ketoconazole results in decreased vitamin D3 metabolic process] which results in decreased metabolism of Calcitriol, in Foreskin, Dermis, Fibroblasts, Cells, Cultured (PMID 16824767)
- [Ketoconazole results in decreased vitamin D3 metabolic process] which results in decreased metabolism of Calcitriol, in Fetus, Osteoblasts, Cells, Cultured (PMID 12016462)
